Caption: Reciprocal regulation of phase separation and cellular metabolism. (a) Hypoxia induces condensation of glycolytic enzymes into ‘G bodies’. G bodies promote cycling through the entire glycolytic pathway, reflected by increased levels of glucose-6-phosphate, fructose-6-phosphate and fructose-1,6-bisphosphate, and decreased levels of acetyl-CoA. Under normoxia, glycolytic enzymes remain diffusive in the cytoplasm. Starvation induces filament formation of glutamine synthetase (Gln1) and promotes its inactivation and storage in the cytoplasm. In the presence of nutrients, Gln1 is evenly distributed through the cytoplasm. (b) In response to growth signals, mTORC1 (blue) tunes macromolecular crowding by modulating ribosome concentration (grey) in the cytoplasm. Higher crowding favors phase separation and molecular assembly. In the absence of growth signals, ribosome concentration is decreased by ribophagy. glucose-6P, glucose-6-phosphate; fructose-6P, fructose-6-phosphate; fructose-1,6-biP, fructose-1,6-bisphosphate; acetyl-CoA, acetyl coenzyme-A; α-KG, α-ketoglutarate; SFP1, transcription factor SFP1.
Paper: Reciprocal regulation of cellular mechanics and metabolism. Tom MJ Evers, et al. Nat Metab. ;3(4):456-468. PMC8863344, F3
Pathway figure: Reciprocal regulation of cellular mechanics and metabolism
